Ortholog: RNA-binding protein EWS
KEGG ortholog K13209
Symbol: EWSR1

Pathways:
  Transcriptional misregulation in cancer (map05202)

Diseases:
  Ewing sarcoma (H00035)

Functional classification:
  KEGG Orthology (KO) > Brite Hierarchies > Protein families: genetic information processing > Spliceosome
  KEGG Orthology (KO) > Brite Hierarchies > Protein families: genetic information processing > Chromosome and associated proteins
  Spliceosome > Other splicing related proteins > Spliceosome associated proteins (SAPs) > Other SAPs
  Chromosome and associated proteins > Eukaryotic type > Meiosis-specific proteins > DSB formation-related proteins

Genes in model organisms:
  Homo sapiens (human): EWSR1
  Mus musculus (house mouse): Ewsr1
  Rattus norvegicus (rat): Ewsr1
  Danio rerio (zebrafish): ewsr1b, ewsr1a

References:
  Janknecht R. EWS-ETS oncoproteins: the linchpins of Ewing tumors. Gene 363:1-14 (2005) doi:10.1016/j.gene.2005.08.007
  Delattre O et al. Gene fusion with an ETS DNA-binding domain caused by chromosome translocation in human tumours. Nature 359:162-5 (1992) PMID:1522903
